EC 3.6.1.B16: guanosine-3',5'-bis(diphosphate) bisphosphatase (BRENDA)
Reaction: Guanosine-3',5'-bis(diphosphate) + H2O = guanosine-3',5'-bisphosphate
Class: Hydrolases > Acting on acid anhydrides > In phosphorus-containing anhydrides
Synonyms: Nudix hydrolase, Nudix hydrolase 26, NUDT26, NUDX26

Protein:
- NUDT26 (Q9CAF2); Arabidopsis thaliana [Ito 2012, Ogawa 2008]

Substrates and products:
- guanosine 3',5'-bis(diphosphate) + 2 H2O -> guanosine 3',5'-bisphoshate + 2 phosphate (product: enzyme has diphosphohydrolase activity towards both diphosphate linkages in ppGpp and generates pGp as final product); Arabidopsis thaliana [Ito 2012]
- P1,P4-bis(5'-adenosyl) tetraphosphate + H2O -> ?; Arabidopsis thaliana [Ogawa 2008]
- P1,P5-di(adenosine-5')pentaphosphate + H2O -> ?; Arabidopsis thaliana [Ogawa 2008]

Metals and ions:
- Mg2+ (or Mn2+, absolutely required); Arabidopsis thaliana [Ito 2012]
- Mn2+ (or Mg2+, absolutely required); Arabidopsis thaliana [Ito 2012]

Activators (+):
- dithiothreitol (activity increases in presence of 1 mM dithiothreitol); Arabidopsis thaliana [Ogawa 2008]

KM:
- 0.0096 mM for P1,P5-di(adenosine-5')pentaphosphate (pH 8.0, 37°C, presence of 5 mM Mg2+, 1 mM dithiothreitol); Arabidopsis thaliana [Ogawa 2008]
- 0.0218 mM for P1,P4-bis(5'-adenosyl) tetraphosphate (pH 8.0, 37°C, presence of 5 mM Mg2+, 1 mM dithiothreitol); Arabidopsis thaliana [Ogawa 2008]
- 0.135 mM for guanosine 3',5'-bis(diphosphate) (pH 8.0, 37°C, presence of 5 mM Mg2+); Arabidopsis thaliana [Ito 2012]

kcat:
- 0.49 s-1 for guanosine 3',5'-bis(diphosphate) (pH 8.0, 37°C, presence of 5 mM Mg2+); Arabidopsis thaliana [Ito 2012]
- 11.8 s-1 for P1,P5-di(adenosine-5')pentaphosphate (pH 8.0, 37°C, presence of 5 mM Mg2+, 1 mM dithiothreitol); Arabidopsis thaliana [Ogawa 2008]
- 16.9 s-1 for P1,P4-bis(5'-adenosyl) tetraphosphate (pH 8.0, 37°C, presence of 5 mM Mg2+, 1 mM dithiothreitol); Arabidopsis thaliana [Ogawa 2008]

kcat/KM:
- 1200 mM-1 s-1 for ApppppA (pH 8.0, 37°C, presence of 5 mM Mg2+, 1 mM dithiothreitol); Arabidopsis thaliana [Ogawa 2008]
- 3.6 mM-1 s-1 for guanosine 3',5'-bis(diphosphate) (pH 8.0, 37°C, presence of 5 mM Mg2+); Arabidopsis thaliana [Ito 2012]
- 770 mM-1 s-1 for AppppA (pH 8.0, 37°C, presence of 5 mM Mg2+, 1 mM dithiothreitol); Arabidopsis thaliana [Ogawa 2008]

Function:
- physiological function (T-DNA insertion mutants do not exhibit any phenotypical differences under normal growth conditions. The gene NUDX26 cannot complement the mutator phenotype of the Escherichia coli mutT- strain); Arabidopsis thaliana [Ogawa 2008]

Expression:
- down-regulated (expression of isoform NUDX26 decreases upon treatment with paraquat and under salinity stress); Arabidopsis thaliana [Ito 2012]

Localisation:
- chloroplast; Arabidopsis thaliana [Ito 2012, Ogawa 2008]

pH optimum:
- 9; Arabidopsis thaliana [Ito 2012]

pH range:
- 7 (50% of maximum activity); Arabidopsis thaliana [Ito 2012]
- 9.5 (50% of maximum activity); Arabidopsis thaliana [Ito 2012]

Temperature optimum:
- 50 °C; Arabidopsis thaliana [Ito 2012]

Names used:
- Nudix hydrolase; Arabidopsis thaliana [Ogawa 2008]
- Nudix hydrolase 26; Arabidopsis thaliana [Ito 2012]
- NUDT26; Arabidopsis thaliana [Ogawa 2008]
- NUDX26; Arabidopsis thaliana [Ito 2012, Ogawa 2008]

References:
[Ito 2012] Ito, D.; Kato, T.; Maruta, T.; Tamoi, M.; Yoshimura, K.; Shigeoka, S. Enzymatic and molecular characterization of Arabidopsis ppGpp pyrophosphohydrolase, AtNUDX26 (2012), Biosci. Biotechnol. Biochem., 76, 2236-2241.
[Ogawa 2008] Ogawa, T.; Yoshimura, K.; Miyake, H.; Ishikawa, K.; Ito, D.; Tanabe, N.; Shigeoka, S. Molecular characterization of organelle-type Nudix hydrolases in Arabidopsis (2008), Plant Physiol., 148, 1412-1424.